PCDHGC4: pathway-derived functional interactions
Reactome functional interaction network. Organism: Homo sapiens.

PCDHGC4 is acted on by [catalysis, same complex, shared input] CTNNB1.
PCDHGC4 is functionally linked, without direction, to [same complex, shared input] ACTA1, ACTA2, ACTB, ACTBL2, ACTC1, ACTG1, ACTG2, CTNNA2.
PCDHGC4 is functionally linked, without direction, to [same complex] CTNNA1, CTNNA3, CTNNAL1.
PCDHGC4 is functionally linked, without direction, to [shared input] CDH1, CDH10, CDH11, CDH12, CDH13, CDH15, CDH16, CDH17, CDH18, CDH19, CDH20, CDH22, CDH23, CDH24, CDH3, CDH4, CDH5, CDH6, CDH7, CDH8, CDH9, CDHR1, CDHR2, CELSR1, CELSR2, CELSR3, DCHS1, FAT1, FAT2, PCDH1, PCDH10, PCDH11X, PCDH11Y, PCDH12, PCDH15, PCDH20, PCDH7, PCDH8, PCDH9, PCDHA1, PCDHA10, PCDHA11, PCDHA12, PCDHA13, PCDHA2, PCDHA3, PCDHA4, PCDHA5, PCDHA6, PCDHA7, PCDHA8, PCDHA9, PCDHAC1, PCDHAC2, PCDHB1, PCDHB10, PCDHB11, PCDHB12, PCDHB13, PCDHB14, PCDHB15, PCDHB16, PCDHB2, PCDHB3, PCDHB4, PCDHB5, PCDHB6, PCDHB7, PCDHB8, PCDHGA1, PCDHGA10, PCDHGA11, PCDHGA12, PCDHGA2, PCDHGA3, PCDHGA5, PCDHGA6, PCDHGA7, PCDHGA8, PCDHGB1, PCDHGB2, PCDHGB4, PCDHGB6, PCDHGB7, PCDHGC3, PCDHGC5.